ARR3 (arrestin 3, retinal (X-arrestin))
Signalling relations curated in SPIKE. Organism: Homo sapiens.

- Interacts with: DVL2 (IP) [PMID 16189514, 16713569]; SRC (IP) [PMID 16189514]; GNMT (IP) [PMID 16189514]; CAPNS1 (IP) [PMID 16169070]; MAP2K7 (IP) [PMID 16169070]; ZNF496 (IP) [PMID 16189514]; ARRB1 (Y2H) [PMID 17145710, 17353931]; RCOR2 (IP) [PMID 16169070]; AP3B1 (IP) [PMID 16189514]; RNASE6 (IP) [PMID 16169070]